Curated chemical-gene interactions, Comparative Toxicogenomics Database (part 1 of 2)
Organism: Mus musculus

The compound results in increased expression of mRNA:
- Bub1, Bub1b, Cad, Ccl17, Ccl22, Ccna2, Ccnb2, Ccne1, Cdc20, Cdc25a, Cdc25b, Cdc25c, Cdc45, Cdc6, Cdc7, Cdk1, Cdk2, Cdkn1a, Cntf, Commd3, Cxcr3, Dbf4, Dtymk, E2f1, E2f2, Grap2, Gstt2, Hnrnpll, Il2ra, Lig1, Mcm2, Mcm3, Mcm4, Mcm5, Mcm6, Mcm7, Odc1, Orc1, Orc6, Pcna, Pkmyt1, Plk1, Pola1, Pola2, Pold1, Pold3, Pole, Polr1b, Prim1, Psme4, Pttg1, Rfc3, Rfc4, Rfc5, Rnaseh2b, Rrm1, Rrm2, Skp2, Tk1, Tnfrsf19, Tnfrsf4, Tyms, Uck2 (PMID 21404309)
- Adamts15, Ankrd2, Bst2, Ccl12, Ccl2, Ccl3, Ccl4, Ccl6, Ccl7, Ccl8, Ccl9, Ccr2, Cd40, Csf2rb2, Csf3r, Cxcl1, Cxcl10, Cxcl16, Cxcl5, Cxcl9, Ifit1, Ifngr2, Il19, Il24, Il2rb, Il4ra, Inhba, Mx2, Oasl2, Osm, Pf4, Phf11, Ppbp, Prl2c3, Tfec, Tnfrsf12a, Tnfsf14, Tslp, Txn1, Usp18 (PMID 19647056)
- Asns, Bspry, Ccnf, Cdca2, Dusp4, Dut, Ercc6l, Ffar2, Gzma, Ifi27, Ifi44l, Il12rb1, Ly6i, Ppa1, Rcc1, Recql4, Rtp4, Sqle, Tfdp1, Zbp1 (PMID 18242016)
- Acyp1, Adcy6, Bpifa2, Cacnb3, Cox8b, Cxcr4, Ifnb1, Il12b, Il1b, Il3, Klra6, L1Md-A1, Mtcp1, Ndp, Ppp2r3a, Rbl1, Sftpd, Srsf7, Ywhaq (PMID 11379042)
- Ccl5, Ltb, Tnf, Xcl1 (PMID 11467998)
- Il10, Il13, Il15, Il9 (PMID 11243917)
- Gzmb, Il2, Il6 (PMID 18652873)
- Icam1, Mmp9, Vcam1 (PMID 12789230)
- Ifng, Il4 (PMID 10637130)
- Cxcl2 (PMID 28826779)
- Cyp1a1 (PMID 12415424)
- Il17a (PMID 17982072)
- Il5 (PMID 15590890)
- Lta (PMID 12356572)
- Timp1 (PMID 14987308)

The compound results in decreased expression of mRNA:
- Ccl21b, Ccl5, Ccr6, Cd24a, Cd36, Cd55, Cd55b, Cd8b1, Cdkn1b, Cdkn1c, Cxcl12, Cxcl13, Cxcr6, Dntt, Dpyd, Epor, Fcer2a, Gstm1, Gstm3, Gstm5, Gsto2, H2-Aa, Ifngr2, Il11ra1, Il7r, Kitl, Mgst1, Mgst2, Rrm2b, Tgfbr2, Tnfsf13, Tnfsf13b, Upb1 (PMID 21404309)
- Axl, Cd47, Cxcl9, Cyp2f2, Dcpp2, Dnajb6, Fus, Gzmb, Hsp90ab1, Hspa4, Il1rl1, Il2, Isg15, Map3k7, Mup4, Prol1, Rcn1, Rhoa, Smad1, Usp8 (PMID 11379042)
- Ccl21d, Dact1, Ear2, Fabp1, Il7, Rnase2a (PMID 18242016)
- Ifng (PMID 12356572)

The compound results in increased expression of protein:
- Ccr6, Ctla4, Icos, Itgae, Nrp1 (PMID 27103660)
- Icam1, Il4, Mmp9, Tnf, Vcam1 (PMID 12789230)
- Ccl11, Il13, Tgfb1 (PMID 17015710)
- Ager, Tslp (PMID 28329851)
- Casp1, Il18 (PMID 31070765)
- Ccl17, Ccl5 (PMID 15491423)
- Ccl2, Ccl4 (PMID 20219652)
- Cxcl2, Il6 (PMID 12956900)
- Ifng, Il10 (PMID 12884401)
- Il12b, Il2 (PMID 18652873)
- Il17a, Rela (PMID 17982072)
- Il3, Il5 (PMID 16271432)
- Pik3cd, Pik3cg (PMID 33711354)
- Hmgb1 (PMID 25929181)
- Il1b (PMID 12098602)
- Il33 (PMID 30017638)
- Il4ra (PMID 22381623)
- Timp1 (PMID 14987308)
- Trpv4 (PMID 30517707)
- Vegfa (PMID 11907124)

The compound results in increased phosphorylation of protein:
- Akt1, Ctnnb1, Gsk3b, Mapk1, Mapk3 (PMID 26089345)
- Cav1, Src (PMID 30261222)
- Mapk8, Mapk9 (PMID 33075463)

The compound results in increased secretion of protein:
- Il13, Il4, Il5 (PMID 17693426)
- Il18, Il6 (PMID 30517707)
- Ifng (PMID 28329851)
- Il17a (PMID 31577921)

The compound affects the localization of protein:
- Cdh1 (PMID 30517707)
- Ctnnb1 (PMID 30261222)

The compound affects the secretion of protein:
- Ifng, Il4 (PMID 19150644)

The compound results in decreased expression of protein:
- Ifng (PMID 16271432)
- Il17a (PMID 28826779)

The compound results in increased localization of protein:
- Pparg, Rela (PMID 17015710)

The compound results in increased cleavage of protein:
- Casp1 (PMID 25929181)

The compound results in decreased secretion of protein:
- Il10 (PMID 33711354)

The compound results in increased activity of protein:
- Mmp9 (PMID 11742282)

The compound results in increased expression of mRNA alternative form:
- Rorc (PMID 31577921)

Interactions in context:
- FPS-ZM1 inhibits the reaction [the compound results in increased expression of AGER protein] (PMID 30261222, 33075463)
- pyrazolanthrone inhibits the reaction [the compound results in increased expression of AGER protein] (PMID 33075463)
- TSLP protein alternative form inhibits the reaction [the compound results in increased expression of AGER protein] (PMID 28329851)
- 2-(4-morpholinyl)-8-phenyl-4H-1-benzopyran-4-one inhibits the reaction [the compound results in increased phosphorylation of AKT1 protein] (PMID 26089345)
- 2-(4-morpholinyl)-8-phenyl-4H-1-benzopyran-4-one inhibits the reaction [the compound results in increased cleavage of CASP1 protein] (PMID 25929181)
- belnacasan inhibits the reaction [the compound results in increased expression of CASP1 protein] (PMID 31070765)
- L 709049 inhibits the reaction [the compound results in increased expression of CASP1 protein] (PMID 31070765)
- N-(1,2,3,5,6,7-hexahydro-S-indacen-4-ylcarbamoyl)-4-(2-hydroxy-2-propanyl)-2-furansulfonamide inhibits the reaction [the compound results in increased expression of CASP1 protein] (PMID 31070765)
- FPS-ZM1 inhibits the reaction [the compound results in increased phosphorylation of CAV1 protein] (PMID 30261222)
- BAY 11-7085 inhibits the reaction [the compound results in increased expression of CCL11 protein] (PMID 17015710)
- Pioglitazone inhibits the reaction [the compound results in increased expression of CCL11 protein] (PMID 17015710)
- PPARG protein affects the reaction [the compound results in increased expression of CCL11 protein] (PMID 17015710)
- Rosiglitazone inhibits the reaction [the compound results in increased expression of CCL11 protein] (PMID 17015710)
- diflorasone promotes the reaction [the compound results in increased expression of CCL17 protein] (PMID 15491423)
- BAY 11-7085 inhibits the reaction [the compound results in increased expression of CCL5 protein] (PMID 17015710)
- Cilomilast inhibits the reaction [the compound results in increased expression of CCL5 protein] (PMID 15491423)
- diflorasone inhibits the reaction [the compound results in increased expression of CCL5 protein] (PMID 15491423)
- Pioglitazone inhibits the reaction [the compound results in increased expression of CCL5 protein] (PMID 17015710)
- PPARG protein affects the reaction [the compound results in increased expression of CCL5 protein] (PMID 17015710)
- Rosiglitazone inhibits the reaction [the compound results in increased expression of CCL5 protein] (PMID 17015710)
- TNF protein affects the reaction [the compound results in increased expression of CCL5 mRNA] (PMID 12356572)
- CD4 protein affects the reaction [the compound results in increased expression of IFNG mRNA] (PMID 15590890)
- CD4 protein affects the reaction [the compound results in increased expression of IL13 mRNA] (PMID 15590890)
- CD4 protein affects the reaction [the compound results in increased expression of IL4 mRNA] (PMID 15590890)
- CD4 protein affects the reaction [the compound results in increased expression of IL5 mRNA] (PMID 15590890)
- 2-(1,3-dimethyl-2,6-dioxo-1,2,3,6-tetrahydro-7H-purin-7-yl)-N-(4-isopropylphenyl)acetamide inhibits the reaction [the compound affects the localization of CDH1 protein] (PMID 30517707)
- 2-(4-morpholinyl)-8-phenyl-4H-1-benzopyran-4-one inhibits the reaction [the compound affects the localization of CDH1 protein] (PMID 26089345)
- GSK2193874 inhibits the reaction [the compound affects the localization of CDH1 protein] (PMID 30517707)
- the compound results in decreased expression of and affects the localization of CDH1 protein (PMID 26089345)
- 2-(1,3-dimethyl-2,6-dioxo-1,2,3,6-tetrahydro-7H-purin-7-yl)-N-(4-isopropylphenyl)acetamide inhibits the reaction [the compound results in increased phosphorylation of and results in increased activity of and affects the localization of CTNNB1 protein] (PMID 30517707)
- 2-(4-morpholinyl)-8-phenyl-4H-1-benzopyran-4-one inhibits the reaction [the compound results in decreased expression of and affects the localization of CTNNB1 protein] (PMID 26089345)
- 2-(4-morpholinyl)-8-phenyl-4H-1-benzopyran-4-one inhibits the reaction [the compound results in increased phosphorylation of CTNNB1 protein] (PMID 26089345)
- AG 1879 inhibits the reaction [the compound affects the localization of CTNNB1 protein] (PMID 30261222)
- FPS-ZM1 inhibits the reaction [the compound affects the localization of CTNNB1 protein] (PMID 30261222)
- GSK2193874 inhibits the reaction [the compound results in increased phosphorylation of and results in increased activity of and affects the localization of CTNNB1 protein] (PMID 30517707)
- the compound results in decreased expression of and affects the localization of CTNNB1 protein (PMID 26089345)
- the compound results in increased phosphorylation of and results in increased activity of and affects the localization of CTNNB1 protein (PMID 30517707)
- AWD 12-281 inhibits the reaction [the compound results in increased expression of CXCL2 protein] (PMID 12956900)
- Cilomilast inhibits the reaction [the compound results in increased expression of CXCL2 protein] (PMID 12956900)
- diflorasone inhibits the reaction [the compound results in increased expression of CXCL2 protein] (PMID 12956900)
- ICAM1 protein affects the reaction [the compound results in increased expression of CXCL2 protein] (PMID 17014439)
- the compound results in increased expression of and results in decreased activity of CYP1A1 protein (PMID 12415424)
- 2-(1,3-dimethyl-2,6-dioxo-1,2,3,6-tetrahydro-7H-purin-7-yl)-N-(4-isopropylphenyl)acetamide inhibits the reaction [the compound results in increased phosphorylation of GSK3B protein] (PMID 30517707)
- 2-(4-morpholinyl)-8-phenyl-4H-1-benzopyran-4-one inhibits the reaction [the compound results in increased phosphorylation of GSK3B protein] (PMID 26089345)
- GSK2193874 inhibits the reaction [the compound results in increased phosphorylation of GSK3B protein] (PMID 30517707)
- 2-(4-morpholinyl)-8-phenyl-4H-1-benzopyran-4-one inhibits the reaction [the compound results in increased expression of HMGB1 protein] (PMID 25929181)
- TSLP protein alternative form inhibits the reaction [the compound results in increased expression of HMGB1 protein] (PMID 28329851)
- 4-aminobenzoyl-glycyl-prolyl-leucyl-alanine hydroxamic acid inhibits the reaction [the compound results in increased expression of ICAM1 mRNA] (PMID 12789230)
- BAY 11-7085 inhibits the reaction [the compound results in increased expression of ICAM1 protein] (PMID 17015710)
- ICAM1 protein affects the reaction [the compound results in increased expression of IFNG protein] (PMID 17014439)
- ICAM1 protein affects the reaction [the compound results in increased expression of IL4 protein] (PMID 17014439)
- ICAM1 protein affects the reaction [the compound results in increased expression of IL5 protein] (PMID 17014439)
- ICAM1 protein affects the reaction [the compound results in increased expression of TNF protein] (PMID 17014439)
- IL1A protein affects the reaction [the compound results in increased expression of ICAM1 mRNA] (PMID 16210060)
- IL1B protein affects the reaction [the compound results in increased expression of ICAM1 mRNA] (PMID 16210060)
- Pioglitazone inhibits the reaction [the compound results in increased expression of ICAM1 protein] (PMID 17015710)
- PPARG protein affects the reaction [the compound results in increased expression of ICAM1 protein] (PMID 17015710)
- Rosiglitazone inhibits the reaction [the compound results in increased expression of ICAM1 protein] (PMID 17015710)
- TSLP protein affects the reaction [the compound results in increased secretion of IFNG protein] (PMID 31577921)
- TSLP protein alternative form inhibits the reaction [the compound results in increased secretion of IFNG protein] (PMID 28329851)
- 5-(5-(4-fluoro-2-hydroxyphenyl)furan-2-ylmethylene)thiazolidine-2,4-dione inhibits the reaction [the compound results in decreased secretion of IL10 protein] (PMID 33711354)
- 5-quinoxalin-6-ylmethylenethiazolidine-2,4-dione inhibits the reaction [the compound results in decreased secretion of IL10 protein] (PMID 33711354)
- IC 87114 inhibits the reaction [the compound results in decreased secretion of IL10 protein] (PMID 33711354)
- N-(1-(7-fluoro-2-(pyridin-2-yl)quinolin-3-yl)ethyl)-9H-purin-6-amine inhibits the reaction [the compound results in decreased secretion of IL10 protein] (PMID 33711354)
- 2-(1,3-dimethyl-2,6-dioxo-1,2,3,6-tetrahydro-7H-purin-7-yl)-N-(4-isopropylphenyl)acetamide inhibits the reaction [the compound results in increased secretion of IL13 protein] (PMID 30517707)
- 4,4',4''-(4-propyl-((1)H)-pyrazole-1,3,5-triyl) tris-phenol promotes the reaction [the compound results in increased expression of IL13 protein] (PMID 30017638)
- AG 1879 inhibits the reaction [the compound results in increased expression of IL13 protein] (PMID 30261222)
- BAY 11-7085 inhibits the reaction [the compound results in increased expression of IL13 protein] (PMID 17015710)
- FPS-ZM1 inhibits the reaction [the compound results in increased expression of IL13 protein] (PMID 30261222)
- FPS-ZM1 inhibits the reaction [the compound results in increased secretion of IL13 protein] (PMID 33075463)
- GSK2193874 inhibits the reaction [the compound results in increased secretion of IL13 protein] (PMID 30517707)
- Methoxychlor promotes the reaction [the compound results in increased expression of IL13 protein] (PMID 30017638)
- Pioglitazone inhibits the reaction [the compound results in increased expression of IL13 protein] (PMID 17015710)
- PPARG protein affects the reaction [the compound results in increased expression of IL13 protein] (PMID 17015710)
- pyrazolanthrone inhibits the reaction [the compound results in increased secretion of IL13 protein] (PMID 33075463)
- Rosiglitazone inhibits the reaction [the compound results in increased expression of IL13 protein] (PMID 17015710)
- [the compound co-treated with nivalenol] results in increased secretion of IL13 protein (PMID 38616237)
- TSLP protein alternative form inhibits the reaction [the compound results in increased secretion of IL13 protein] (PMID 28329851)
- 2-(4-morpholinyl)-8-phenyl-4H-1-benzopyran-4-one inhibits the reaction [the compound results in increased expression of IL17A mRNA] (PMID 17982072)
- BAY 11-7085 inhibits the reaction [the compound results in increased expression of IL17A protein] (PMID 17982072)
- PTEN protein inhibits the reaction [the compound results in increased expression of IL17A mRNA] (PMID 17982072)
- PTEN protein inhibits the reaction [the compound results in increased expression of IL17A protein] (PMID 17982072)
- TSLP protein affects the reaction [the compound results in increased expression of IL17A mRNA] (PMID 31577921)
- TSLP protein affects the reaction [the compound results in increased secretion of IL17A protein] (PMID 31577921)
- Wortmannin inhibits the reaction [the compound results in increased expression of IL17A mRNA] (PMID 17982072)
- 2-(1,3-dimethyl-2,6-dioxo-1,2,3,6-tetrahydro-7H-purin-7-yl)-N-(4-isopropylphenyl)acetamide inhibits the reaction [the compound results in increased secretion of IL18 protein] (PMID 30517707)
- belnacasan inhibits the reaction [the compound results in increased expression of IL18 protein] (PMID 31070765)
- GSK2193874 inhibits the reaction [the compound results in increased secretion of IL18 protein] (PMID 30517707)
- IC 87114 inhibits the reaction [the compound results in increased secretion of IL18 protein] (PMID 33711354)
- L 709049 inhibits the reaction [the compound results in increased expression of IL18 protein] (PMID 31070765)
- N-(1,2,3,5,6,7-hexahydro-S-indacen-4-ylcarbamoyl)-4-(2-hydroxy-2-propanyl)-2-furansulfonamide inhibits the reaction [the compound results in increased expression of IL18 protein] (PMID 31070765)
- N-(1-(7-fluoro-2-(pyridin-2-yl)quinolin-3-yl)ethyl)-9H-purin-6-amine inhibits the reaction [the compound results in increased secretion of IL18 protein] (PMID 33711354)
- IL1A protein affects the reaction [the compound results in increased expression of IL4 mRNA] (PMID 16210060)
- IL1A protein affects the reaction [the compound results in increased expression of VCAM1 mRNA] (PMID 16210060)
- 2-(4-morpholinyl)-8-phenyl-4H-1-benzopyran-4-one inhibits the reaction [the compound results in increased expression of IL1B protein] (PMID 25929181)
- 4-aminobenzoyl-glycyl-prolyl-leucyl-alanine hydroxamic acid inhibits the reaction [the compound results in increased expression of IL1B mRNA] (PMID 12789230)
- 4-aminobenzoyl-glycyl-prolyl-leucyl-alanine hydroxamic acid inhibits the reaction [the compound results in increased expression of IL1B protein] (PMID 12789230)
- AWD 12-281 inhibits the reaction [the compound results in increased expression of IL1B protein] (PMID 12098602)
- belnacasan inhibits the reaction [the compound results in increased expression of IL1B protein] (PMID 31070765)
- bisphenol A promotes the reaction [the compound results in increased expression of and results in increased secretion of IL1B protein] (PMID 29846729)
- Cilomilast inhibits the reaction [the compound results in increased expression of IL1B protein] (PMID 12098602)
- IL1B protein affects the reaction [the compound results in increased expression of IL4 mRNA] (PMID 16210060)
- IL1B protein affects the reaction [the compound results in increased expression of VCAM1 mRNA] (PMID 16210060)
- L 709049 inhibits the reaction [the compound results in increased expression of IL1B protein] (PMID 31070765)
- N-(1,2,3,5,6,7-hexahydro-S-indacen-4-ylcarbamoyl)-4-(2-hydroxy-2-propanyl)-2-furansulfonamide inhibits the reaction [the compound results in increased expression of IL1B protein] (PMID 31070765)
- the compound results in increased expression of and results in increased secretion of IL1B protein (PMID 29846729)
- [2,3-bis(4-hydroxyphenyl)-propionitrile co-treated with the compound] results in increased expression of IL33 protein (PMID 30445053)
- 2,3-bis(4-hydroxyphenyl)-propionitrile inhibits the reaction [the compound results in increased expression of IL33 protein] (PMID 30017638)
- [4,4',4''-(4-propyl-((1)H)-pyrazole-1,3,5-triyl) tris-phenol co-treated with the compound] results in increased expression of IL33 protein (PMID 30445053)
- 4,4',4''-(4-propyl-((1)H)-pyrazole-1,3,5-triyl) tris-phenol promotes the reaction [the compound results in increased expression of IL33 protein] (PMID 30017638)
- bisphenol A promotes the reaction [the compound results in increased expression of and results in increased secretion of IL33 protein] (PMID 29846729)
- Estradiol promotes the reaction [the compound results in increased expression of IL33 protein] (PMID 30017638)
- Methoxychlor promotes the reaction [the compound results in increased expression of IL33 protein] (PMID 30017638)
- the compound results in increased expression of and results in increased secretion of IL33 protein (PMID 29846729)
- 2-(1,3-dimethyl-2,6-dioxo-1,2,3,6-tetrahydro-7H-purin-7-yl)-N-(4-isopropylphenyl)acetamide inhibits the reaction [the compound results in increased secretion of IL4 protein] (PMID 30517707)
- 2-(4-morpholinyl)-8-phenyl-4H-1-benzopyran-4-one inhibits the reaction [the compound results in increased secretion of IL4 protein] (PMID 25929181)
- 4,4',4''-(4-propyl-((1)H)-pyrazole-1,3,5-triyl) tris-phenol promotes the reaction [the compound results in increased expression of IL4 protein] (PMID 30017638)
- 4-aminobenzoyl-glycyl-prolyl-leucyl-alanine hydroxamic acid inhibits the reaction [the compound results in increased expression of IL4 mRNA] (PMID 12789230)
- 4-aminobenzoyl-glycyl-prolyl-leucyl-alanine hydroxamic acid inhibits the reaction [the compound results in increased expression of IL4 protein] (PMID 12789230)
- 5-quinoxalin-6-ylmethylenethiazolidine-2,4-dione promotes the reaction [the compound results in increased secretion of IL4 protein] (PMID 33711354)
- AG 1879 inhibits the reaction [the compound results in increased expression of IL4 protein] (PMID 30261222)
- AWD 12-281 inhibits the reaction [the compound results in increased expression of IL4 protein] (PMID 12956900)
- BAY 11-7085 inhibits the reaction [the compound results in increased expression of IL4 protein] (PMID 17015710)
- bisphenol A promotes the reaction [the compound results in increased expression of and results in increased secretion of IL4 protein] (PMID 29846729)
- Cilomilast inhibits the reaction [the compound results in increased expression of IL4 protein] (PMID 12956900)
- diflorasone inhibits the reaction [the compound results in increased expression of IL4 protein] (PMID 12956900)
- Estradiol promotes the reaction [the compound results in increased expression of IL4 protein] (PMID 30017638)
- FPS-ZM1 inhibits the reaction [the compound results in increased expression of IL4 protein] (PMID 30261222)
- FPS-ZM1 inhibits the reaction [the compound results in increased secretion of IL4 protein] (PMID 33075463)
- GSK2193874 inhibits the reaction [the compound results in increased secretion of IL4 protein] (PMID 30517707)
- IC 87114 inhibits the reaction [the compound results in increased secretion of IL4 protein] (PMID 33711354)
- Methoxychlor promotes the reaction [the compound results in increased expression of IL4 protein] (PMID 30017638)
- N-(1-(7-fluoro-2-(pyridin-2-yl)quinolin-3-yl)ethyl)-9H-purin-6-amine inhibits the reaction [the compound results in increased secretion of IL4 protein] (PMID 33711354)
- Pioglitazone inhibits the reaction [the compound results in increased expression of IL4 protein] (PMID 17015710)
- PPARG protein affects the reaction [the compound results in increased expression of IL4 protein] (PMID 17015710)
- pyrazolanthrone inhibits the reaction [the compound results in increased secretion of IL4 protein] (PMID 33075463)
- Rosiglitazone inhibits the reaction [the compound results in increased expression of IL4 protein] (PMID 17015710)
- TNF protein affects the reaction [the compound results in increased expression of IL4 mRNA] (PMID 12356572)
- [the compound co-treated with Ionomycin co-treated with Tetradecanoylphorbol Acetate] results in increased expression of IL4 protein (PMID 15588918)
- [the compound co-treated with nivalenol] results in increased secretion of IL4 protein (PMID 38616237)
- the compound results in increased expression of and results in increased secretion of IL4 protein (PMID 29846729)
- TSLP protein affects the reaction [the compound results in increased secretion of IL4 protein] (PMID 31577921)
- TSLP protein alternative form inhibits the reaction [the compound results in increased secretion of IL4 protein] (PMID 28329851)
- 2-(1,3-dimethyl-2,6-dioxo-1,2,3,6-tetrahydro-7H-purin-7-yl)-N-(4-isopropylphenyl)acetamide inhibits the reaction [the compound results in increased secretion of IL5 protein] (PMID 30517707)
- 4,4',4''-(4-propyl-((1)H)-pyrazole-1,3,5-triyl) tris-phenol promotes the reaction [the compound results in increased expression of IL5 protein] (PMID 30017638)
- AG 1879 inhibits the reaction [the compound results in increased expression of IL5 protein] (PMID 30261222)
- BAY 11-7085 inhibits the reaction [the compound results in increased expression of IL5 protein] (PMID 17015710)
- epigallocatechin gallate inhibits the reaction [the compound results in increased expression of IL5 protein] (PMID 16516891)
- FPS-ZM1 inhibits the reaction [the compound results in increased expression of IL5 protein] (PMID 30261222)
- FPS-ZM1 inhibits the reaction [the compound results in increased secretion of IL5 protein] (PMID 33075463)
- GSK2193874 inhibits the reaction [the compound results in increased secretion of IL5 protein] (PMID 30517707)
- IC 87114 inhibits the reaction [the compound results in increased secretion of IL5 protein] (PMID 33711354)
- N-(1-(7-fluoro-2-(pyridin-2-yl)quinolin-3-yl)ethyl)-9H-purin-6-amine inhibits the reaction [the compound results in increased secretion of IL5 protein] (PMID 33711354)
- Pioglitazone inhibits the reaction [the compound results in increased expression of IL5 protein] (PMID 17015710)
- PPARG protein affects the reaction [the compound results in increased expression of IL5 protein] (PMID 17015710)
- pyrazolanthrone inhibits the reaction [the compound results in increased secretion of IL5 protein] (PMID 33075463)
- Rosiglitazone inhibits the reaction [the compound results in increased expression of IL5 protein] (PMID 17015710)
- [the compound co-treated with nivalenol] results in increased secretion of IL5 protein (PMID 38616237)
- TSLP protein alternative form inhibits the reaction [the compound results in increased secretion of IL5 protein] (PMID 28329851)
- 2-(1,3-dimethyl-2,6-dioxo-1,2,3,6-tetrahydro-7H-purin-7-yl)-N-(4-isopropylphenyl)acetamide inhibits the reaction [the compound results in increased secretion of IL6 protein] (PMID 30517707)
- 5-(5-(4-fluoro-2-hydroxyphenyl)furan-2-ylmethylene)thiazolidine-2,4-dione promotes the reaction [the compound results in increased secretion of IL6 protein] (PMID 33711354)
- 5-quinoxalin-6-ylmethylenethiazolidine-2,4-dione promotes the reaction [the compound results in increased secretion of IL6 protein] (PMID 33711354)
- AWD 12-281 inhibits the reaction [the compound results in increased expression of IL6 protein] (PMID 12956900)
- Cilomilast inhibits the reaction [the compound results in increased expression of IL6 protein] (PMID 12956900)
- diflorasone inhibits the reaction [the compound results in increased expression of IL6 protein] (PMID 12956900)
- GSK2193874 inhibits the reaction [the compound results in increased secretion of IL6 protein] (PMID 30517707)
- IC 87114 inhibits the reaction [the compound results in increased secretion of IL6 protein] (PMID 33711354)
- N-(1-(7-fluoro-2-(pyridin-2-yl)quinolin-3-yl)ethyl)-9H-purin-6-amine inhibits the reaction [the compound results in increased secretion of IL6 protein] (PMID 33711354)
- TNF protein affects the reaction [the compound results in increased expression of LTA mRNA] (PMID 12356572)
- TNF protein affects the reaction [the compound results in increased expression of LTB mRNA] (PMID 12356572)

Compound: Toluene 2,4-Diisocyanate (MeSH D014051)
